citreoviridin
Homo sapiens, Comparative Toxicogenomics Database, MeSH C014416

Citreoviridin results in decreased expression of mRNA:
- FGF21, VNN1 (PMID 28645467)

Effects on cell and tissue processes:
- citreoviridin results in increased triglyceride biosynthetic process, in Hep G2 Cells (PMID 28645467)
- Fenofibrate inhibits the reaction [citreoviridin results in increased triglyceride biosynthetic process], in Hep G2 Cells (PMID 28645467)
